# Dlg4-Cacng2 complex
Organism: Rattus norvegicus
Source: CORUM 5.0

Subunits:
- Cacng2
- Dlg4